MNXR175524: ISOVALERYLCOA-DHLIPOAMIDE-RXN.c

Reaction: a [apo BCAA dehydrogenase E2 protein] N6-S-[3-methylbutanoyl]dihydrolipoyl-L-lysine + H(+) + CoA = 3-methylbutanoyl-CoA + BCAA-dehydrogenase-DH-lipoyl
Mass and charge balanced.
Compounds:
- a [apo BCAA dehydrogenase E2 protein] N6-S-[3-methylbutanoyl]dihydrolipoyl-L-lysine (MNXM10777; metacycM:BCAA-dehydrogenase-3MB-DH-lipoyl), C20H36N2O3S2*2, charge 0, SMILES [*]CC(=O)[C@H](CCCCNC(=O)CCCC[C@@H](S)CCSC(=O)CC(C)C)N[*]
- H(+) (MNXM1; mnx:PROTON), H, charge 1, SMILES [H+]
- CoA (MNXM727276; chebi:57287), C21H32N7O16P3S, charge -4, SMILES CC(C)(COP(=O)([O-])OP(=O)([O-])OC[C@H]1O[C@@H](N2C=NC3=C2N=CN=C3N)[C@H](O)[C@@H]1OP(=O)([O-])[O-])[C@@H](O)C(=O)NCCC(=O)NCCS
- 3-methylbutanoyl-CoA (MNXM1363975; chebi:57345), C26H40N7O17P3S, charge -4, SMILES CC(C)CC(=O)SCCNC(=O)CCNC(=O)[C@H](O)C(C)(C)COP(=O)([O-])OP(=O)([O-])OC[C@H]1O[C@@H](N2C=NC3=C2N=CN=C3N)[C@H](O)[C@@H]1OP(=O)([O-])[O-]
- BCAA-dehydrogenase-DH-lipoyl (MNXM727565; seedM:cpd22418), C15H29N2O2S2*2, charge 1, SMILES [*]CC(=O)[C@H](CCCCNC(=O)CCCCC(S)CCS)[NH2+][*]
EC numbers: 2.3.1.168 (dihydrolipoyllysine-residue (2-methylpropanoyl)transferase)

The same reaction in each source database:
- ModelSEED rxn19952 (ISOVALERYLCOA-DHLIPOAMIDE-RXN.c; dihydrolipoyllysine-residue (3-methylbutanoyl)transferase): CoA + BCAA-dehydrogenase-3MB-DH-lipoyl = Isovaleryl-CoA + BCAA-dehydrogenase-DH-lipoyl
- ModelSEED rxn27957 (ISOVALERYLCOA-DHLIPOAMIDE-RXN.m; dihydrolipoyllysine-residue (3-methylbutanoyl)transferase): CoA + BCAA-dehydrogenase-3MB-DH-lipoyl = Isovaleryl-CoA + BCAA-dehydrogenase-DH-lipoyl
